Pathway: AMP biosynthesis via salvage pathway
Organism: Geobacter sulfurreducens (strain ATCC 51573 / DSM 12127 / PCA)

Class: Purine metabolism

Sub-pathway: AMP from ADP
Step 1 of 1: Adenylate kinase, gene adk (GSU2836), UniProt Q749A8, EC 2.7.4.3
  AMP + ATP = 2 ADP [RHEA:12973]
  Location: Cytoplasm
  Function: Catalyzes the reversible transfer of the terminal phosphate group between ATP and AMP. Plays an important role in cellular energy homeostasis and in adenine nucleotide metabolism.
  Evidence for the pathway: by sequence model

Sub-pathway: AMP from adenine
Step 1 of 1: Adenine phosphoribosyltransferase, gene apt (GSU1526), UniProt Q74CZ3, EC 2.4.2.7
  AMP + diphosphate = 5-phospho-alpha-D-ribose 1-diphosphate + adenine [RHEA:16609]
  Location: Cytoplasm
  Function: Catalyzes a salvage reaction resulting in the formation of AMP, that is energically less costly than de novo synthesis.
  Evidence for the pathway: by sequence model
